Pathway figure: Quantitative systems pharmacology of interferon alpha administration: A multi-scale approach
Paper: Quantitative systems pharmacology of interferon alpha administration: A multi-scale approach. Priyata Kalra, et al. PLoS One. 2019;14(2):e0209587. PMC6374012, F7
Possible Mus musculus genes, matched automatically to the figure's text: Ifna, Socs1, Rec2

Caption: The IFN-α is cleared via the binding to the respective receptors in the liver. The binding of IFN-α to the IFNAR2 and IFNAR1 takes place in the interstitium of the liver (M1-M5), hence activating the JAK/STAT pathway leading to the activation of mRNAc of the response protein IRF9 in the intracellular part of the liver (M6-M14). The reactions in the interstitim constitute the interaction between the PBPK and the intracellular model. Parameterisation is derived from the PBPK model.
